SLC25A10 (solute carrier family 25 (mitochondrial carrier; dicarboxylate transporter), member 10)
Signalling relations curated in SPIKE. Organism: Homo sapiens.

- Interacts with: PRKAB1 (Y2H) [PMID 17145710, 17353931]; MAPRE3 (IP) [PMID 16189514]; TSC22D1 (Y2H) [PMID 17145710, 17353931]; MAGED1 (Y2H) [PMID 17145710, 17353931]; TNFRSF14 (Y2H) [PMID 17145710, 17353931]; KRTAP4-12 (IP) [PMID 16189514, 16713569]